Schematic overview of the intestinal trafficking machinery
Intestinal epithelial cell polarity defects in disease: lessons from microvillus inclusion disease. Kerstin Schneeberger, et al. Dis Model Mech. 2018 Feb 1;11(2):dmm031088. PMC5894939, F1

Schematic overview of the intestinal trafficking machinery. Schematics of polarized mouse enterocytes showing their cell features, cytoskeletal organization and trafficking routes. The apical surface is uppermost. (A) Apically and basolaterally destined proteins follow different pathways (denoted by arrows) to reach their target membrane. The biosynthetic route (route 1) is indicated in black line, the transcytotic route (route 2) in dashed line, and the recycling pathway (route 3) in dotted line. (B) Vesicle transport is mediated by the cytoskeleton. Long-distance transport occurs along microtubules, and is mediated by kinesin and dynein motor proteins. Short-distance transport occurs along actin filaments of the terminal web and is mediated by motor proteins of the myosin family.
